4-hydroxyphenylpyruvate dioxygenase (hpda, UniProt Q7ZUY6)

Organism: not recorded
Cofactors: Iron

Reactions catalysed:
Phenylpyruvic acid + Oxygen => ortho-Hydroxyphenylacetic acid + Carbon dioxide
4-Hydroxyphenylpyruvic acid + Oxygen => Homogentisic acid + Carbon dioxide